Disease: RAPADILINO syndrome
KEGG disease H00965
Category: Congenital malformation

RAPADILINO syndrome is an abbreviation of its hallmark features: radial hypo-/aplasia, patellae hypo-/aplasia and cleft or highly arched palate, diarrhoea and dislocated joints, little size and limb malformation, nose slender and normal intelligence. It is an autosomal recessive disorder caused by mutations in human DNA helicase RECQL4. Unlike its allelic disorders Rothmund-Thomson syndrome and Baller-Gerold syndrome, RAPADILINO syndrome lacks poikiloderma.

Genes
RECQL4 (RecQ like helicase 4)

Networks
DNA replication (nt06509)

Parent group
Defects in RecQ helicases

Classification
Human diseases in ICD-11 classification > 20 Developmental anomalies > Multiple developmental anomalies or syndromes > LD2F  Syndromes with multiple structural anomalies, without predominant body system involvement
Pathway-based classification of diseases > Replication, repair and transcription > nt06509  DNA replication

Comment
Disorder of DNA repair system

Cross-references
ICD-11: LD2F.1Y
MeSH: C535288
OMIM: 266280

References
Siitonen HA et al. The mutation spectrum in RECQL4 diseases. Eur J Hum Genet 17:151-8 (2009) doi:10.1038/ejhg.2008.154
Kellermayer R. The versatile RECQL4. Genet Med 8:213-6 (2006) doi:10.1097/01.gim.0000214457.58378.1a
Dietschy T et al. The molecular role of the Rothmund-Thomson-, RAPADILINO- and Baller-Gerold-gene product, RECQL4: recent progress. Cell Mol Life Sci 64:796-802 (2007) doi:10.1007/s00018-007-6468-5
Siitonen HA et al. Molecular defect of RAPADILINO syndrome expands the phenotype spectrum of RECQL diseases. Hum Mol Genet 12:2837-44 (2003) doi:10.1093/hmg/ddg306
